L-fucose degradation in Streptococcus pneumoniae (strain ATCC 700669 / Spain 23F-1)

Class: Carbohydrate degradation

Sub-pathway: L-lactaldehyde and glycerone phosphate from L-fucose
Step 1 of 3: L-fucose isomerase, gene fucI (SPN23F21900), UniProt B8ZPZ6, EC 5.3.1.25
  L-fucose = L-fuculose [RHEA:17233]
  Cofactors: Mn(2+)
  Location: Cytoplasm
  Function: Converts the aldose L-fucose into the corresponding ketose L-fuculose.
  Evidence for the pathway: by sequence model
